Ortholog: terminal nucleotidyltransferase 5C
KEGG ortholog K23034
Symbol: TENT5C, FAM46C
EC: 2.7.7.19

## Functional classification
* KEGG Orthology (KO) > Brite Hierarchies > Protein families: genetic information processing > Messenger RNA biogenesis
* Enzymes > 2. Transferases > 2.7  Transferring phosphorus-containing groups > 2.7.7  Nucleotidyltransferases > 2.7.7.19  polynucleotide adenylyltransferase
* Messenger RNA biogenesis > Eukaryotic type > mRNA processing factors > Other processing factors

## Genes in model organisms
* Homo sapiens (human): TENT5C
* Mus musculus (house mouse): Tent5c
* Drosophila melanogaster (fruit fly): CG46385
* Rattus norvegicus (rat): Tent5c
* Danio rerio (zebrafish): tent5c

## References
* Mroczek S et al. The non-canonical poly(A) polymerase FAM46C acts as an onco-suppressor in multiple myeloma. Nat Commun 8:619 (2017) PMID:28931820
